Reaction: H(+) (MNXM1) + 3-chloro-cis,cis-muconate (MNXM2186) = 2-[(2R)-2-chloro-2,5-dihydro-5-oxofuryl]acetate (MNXM733093)
Mass and charge balanced.

The same reaction in each source database:
- KEGG: 2-Chloro-2,5-dihydro-5-oxofuran-2-acetate <=> 3-Chloro-cis,cis-muconate
- MetaCyc: (2R)-2-chloro-2,5-dihydro-5-oxofuran-2-acetate <=> 3-chloro-cis,cis-muconate + H+
- Rhea: 2-[(2R)-2-chloro-2,5-dihydro-5-oxofuryl]acetate = 3-chloro-cis,cis-muconate + H(+)
- ModelSEED: 2-Chloro-5-oxo-2,5-dihydrofuran-2-acetate = H+ + 3-Chloro-cis,cis-muconate

Names: (2R)-2-chloro-2,5-dihydro-5-oxofuran-2-acetate lyase (ring-opening); 2-Chloro-2,5-dihydro-5-oxofuran-2-acetate lyase (decyclizing); 2-chloro-2,5-dihydro-5-oxofuran-2-acetate lyase (decyclizing); R04259; chloromuconate cycloisomerase; muconate cycloisomerase II
EC numbers: 5.5.1.7 (chloromuconate cycloisomerase)
Source identifiers: KEGG R04259, MetaCyc RXN-9892, Rhea 11032, ModelSEED rxn02970
MetaNetX MNXR108766
